Relations of Homo sapiens PREX2 in Comparative Toxicogenomics Database, through Pathway Commons
This database curates links between chemicals and genes. Its gene-to-gene pairs are inferred by rule, often only because both genes are linked to the same chemical, so the cited papers may not show a direct effect.

PREX2 has its expression controlled by NOG [PMID 27188386].
PREX2 is affected by CGP 52608 [PMID 28238834]; aflatoxin B1 [PMID 30157460]; benzo[a]pyrene [PMID 27901495]; butanal [PMID 26079696]; clorgyline [PMID 19691856]; cobalt dichloride [PMID 19320972]; dorsomorphin [PMID 27188386]; doxorubicin [PMID 29803840]; endosulfan [PMID 26615145, 29391264]; methotrexate [PMID 24449571]; methylmercury chloride [PMID 28001369]; paracetamol [PMID 29067470]; phenylmercury acetate [PMID 26272509, 27188386]; thimerosal [PMID 27188386]; valproic acid [PMID 23179753, 28001369, 29427782]; venlafaxine hydrochloride [PMID 16341940]; zoledronic acid [PMID 24714768].
PREX2 is in a complex with RORA.